Sodium Lactate
Mus musculus, Comparative Toxicogenomics Database, MeSH D019354

Interactions in context:
- [Sodium Lactate results in increased abundance of Lactic Acid] which results in increased expression of ABCA8A mRNA (PMID 39922521)
- [Sodium Lactate results in increased abundance of Lactic Acid] which results in increased expression of ACSBG1 mRNA (PMID 39922521)
- [Sodium Lactate results in increased abundance of Lactic Acid] which results in increased expression of ANGPTL4 mRNA (PMID 39922521)
- [Sodium Lactate results in increased abundance of Lactic Acid] which results in increased expression of ANKRD23 mRNA (PMID 39922521)
- [Sodium Lactate results in increased abundance of Lactic Acid] which results in increased expression of ANKRD37 mRNA (PMID 39922521)
- [Sodium Lactate results in increased abundance of Lactic Acid] which results in increased expression of ARG1 mRNA (PMID 39922521)
- [Sodium Lactate results in increased abundance of Lactic Acid] which results in increased expression of ATP13A4 mRNA (PMID 39922521)
- [Sodium Lactate results in increased abundance of Lactic Acid] which results in increased expression of BNIP3 mRNA (PMID 39922521)
- [Sodium Lactate results in increased abundance of Lactic Acid] which results in increased expression of CBLL1 mRNA (PMID 39922521)
- [Sodium Lactate results in increased abundance of Lactic Acid] which results in increased expression of CCL20 mRNA (PMID 39922521)
- [Sodium Lactate results in increased abundance of Lactic Acid] which results in increased expression of CD53 mRNA (PMID 39922521)
- [Sodium Lactate results in increased abundance of Lactic Acid] which results in increased expression of CDCP3 mRNA (PMID 39922521)
- [Sodium Lactate results in increased abundance of Lactic Acid] which results in increased expression of CFAP54 mRNA (PMID 39922521)
- [Sodium Lactate results in increased abundance of Lactic Acid] which results in increased expression of DACH2 mRNA (PMID 39922521)
- [Sodium Lactate results in increased abundance of Lactic Acid] which results in increased expression of DEGS1 mRNA (PMID 39922521)
- [Sodium Lactate results in increased abundance of Lactic Acid] which results in increased expression of DMP1 mRNA (PMID 39922521)
- [Sodium Lactate results in increased abundance of Lactic Acid] which results in increased expression of DNAH2OS mRNA (PMID 39922521)
- [Sodium Lactate results in increased abundance of Lactic Acid] which results in increased expression of FAM83A mRNA (PMID 39922521)
- [Sodium Lactate results in increased abundance of Lactic Acid] which results in increased expression of FCGR2B mRNA (PMID 39922521)
- [Sodium Lactate results in increased abundance of Lactic Acid] which results in increased expression of GDF15 mRNA (PMID 39922521)
- [Sodium Lactate results in increased abundance of Lactic Acid] which results in increased expression of GPR137C mRNA (PMID 39922521)
- [Sodium Lactate results in increased abundance of Lactic Acid] which results in increased expression of GPR35 mRNA (PMID 39922521)
- [Sodium Lactate results in increased abundance of Lactic Acid] which results in increased expression of H1F3 mRNA (PMID 39922521)
- [Sodium Lactate results in increased abundance of Lactic Acid] which results in increased expression of H1F4 mRNA (PMID 39922521)
- [Sodium Lactate results in increased abundance of Lactic Acid] which results in increased expression of H2AC25 mRNA (PMID 39922521)
- [Sodium Lactate results in increased abundance of Lactic Acid] which results in increased expression of H2AC6 mRNA (PMID 39922521)
- [Sodium Lactate results in increased abundance of Lactic Acid] which results in increased expression of H2BC8 mRNA (PMID 39922521)
- [Sodium Lactate results in increased abundance of Lactic Acid] which results in increased expression of H3C10 mRNA (PMID 39922521)
- [Sodium Lactate results in increased abundance of Lactic Acid] which results in increased expression of H3C6 mRNA (PMID 39922521)
- [Sodium Lactate results in increased abundance of Lactic Acid] which results in increased expression of H3C7 mRNA (PMID 39922521)
- [Sodium Lactate results in increased abundance of Lactic Acid] which results in increased expression of H4C3 mRNA (PMID 39922521)
- [Sodium Lactate results in increased abundance of Lactic Acid] which results in increased expression of HECTD2OS mRNA (PMID 39922521)
- [Sodium Lactate results in increased abundance of Lactic Acid] which results in increased expression of IL1RL1 mRNA (PMID 39922521)
- [Sodium Lactate results in increased abundance of Lactic Acid] which results in increased expression of JUN mRNA (PMID 39922521)
- [Sodium Lactate results in increased abundance of Lactic Acid] which results in increased expression of KRT13 mRNA (PMID 39922521)
- [Sodium Lactate results in increased abundance of Lactic Acid] which results in increased expression of KRT76 mRNA (PMID 39922521)
- [Sodium Lactate results in increased abundance of Lactic Acid] which results in increased expression of LRRC61 mRNA (PMID 39922521)
- [Sodium Lactate results in increased abundance of Lactic Acid] which results in increased expression of MCTP2 mRNA (PMID 39922521)
- [Sodium Lactate results in increased abundance of Lactic Acid] which results in increased expression of MEGF10 mRNA (PMID 39922521)
- [Sodium Lactate results in increased abundance of Lactic Acid] which results in increased expression of METTL21C mRNA (PMID 39922521)
- [Sodium Lactate results in increased abundance of Lactic Acid] which results in increased expression of MIR221 mRNA (PMID 39922521)
- [Sodium Lactate results in increased abundance of Lactic Acid] which results in increased expression of MUC5B mRNA (PMID 39922521)
- [Sodium Lactate results in increased abundance of Lactic Acid] which results in decreased expression of NPHS1 protein (PMID 39922521)
- [Sodium Lactate results in increased abundance of Lactic Acid] which results in increased expression of OLR1 mRNA (PMID 39922521)
- [Sodium Lactate results in increased abundance of Lactic Acid] which results in increased expression of PADI4 mRNA (PMID 39922521)
- [Sodium Lactate results in increased abundance of Lactic Acid] which results in increased expression of PCDHGA8 mRNA (PMID 39922521)
- [Sodium Lactate results in increased abundance of Lactic Acid] which results in increased expression of PCDHGB2 mRNA (PMID 39922521)
- [Sodium Lactate results in increased abundance of Lactic Acid] which results in increased expression of PCDHGB7 mRNA (PMID 39922521)
- [Sodium Lactate results in increased abundance of Lactic Acid] which results in increased expression of PLB1 mRNA (PMID 39922521)
- [Sodium Lactate results in increased abundance of Lactic Acid] which results in increased expression of PPP1R26 mRNA (PMID 39922521)
- [Sodium Lactate results in increased abundance of Lactic Acid] which results in increased expression of PRR32 mRNA (PMID 39922521)
- [Sodium Lactate results in increased abundance of Lactic Acid] which results in increased expression of PRR9 mRNA (PMID 39922521)
- [Sodium Lactate results in increased abundance of Lactic Acid] which results in increased expression of PTPRT mRNA (PMID 39922521)
- [Sodium Lactate results in increased abundance of Lactic Acid] which results in increased expression of RPS15A-PS3 mRNA (PMID 39922521)
- [Sodium Lactate results in increased abundance of Lactic Acid] which results in increased expression of RXFP4 mRNA (PMID 39922521)
- [Sodium Lactate results in increased abundance of Lactic Acid] which results in increased expression of SMIM30 mRNA (PMID 39922521)
- [Sodium Lactate results in increased abundance of Lactic Acid] which results in increased expression of SNORA23 mRNA (PMID 39922521)
- [Sodium Lactate results in increased abundance of Lactic Acid] which results in increased expression of SNORD17 mRNA (PMID 39922521)
- [Sodium Lactate results in increased abundance of Lactic Acid] which results in increased expression of SNORD43 mRNA (PMID 39922521)
- [Sodium Lactate results in increased abundance of Lactic Acid] which results in increased expression of SNORD57 mRNA (PMID 39922521)
- [Sodium Lactate results in increased abundance of Lactic Acid] which results in increased expression of SNORD83B mRNA (PMID 39922521)
- [Sodium Lactate results in increased abundance of Lactic Acid] which results in increased expression of SNTG1 mRNA (PMID 39922521)
- [Sodium Lactate results in increased abundance of Lactic Acid] which results in increased expression of SPP1 mRNA (PMID 39922521)
- [Sodium Lactate results in increased abundance of Lactic Acid] which results in increased expression of STAC3 mRNA (PMID 39922521)
- [Sodium Lactate results in increased abundance of Lactic Acid] which results in increased expression of SUSD5 mRNA (PMID 39922521)
- [Sodium Lactate results in increased abundance of Lactic Acid] which results in increased expression of TBC1D9 mRNA (PMID 39922521)
- [Sodium Lactate results in increased abundance of Lactic Acid] which results in increased expression of TENM2 mRNA (PMID 39922521)
- [Sodium Lactate results in increased abundance of Lactic Acid] which results in increased expression of TFRC mRNA (PMID 39922521)
- [Sodium Lactate results in increased abundance of Lactic Acid] which results in increased expression of TIE1 mRNA (PMID 39922521)
- [Sodium Lactate results in increased abundance of Lactic Acid] which results in increased expression of TRY5 mRNA (PMID 39922521)
- [Sodium Lactate results in increased abundance of Lactic Acid] which results in increased expression of TULP2 mRNA (PMID 39922521)
- [Sodium Lactate results in increased abundance of Lactic Acid] which results in increased expression of USP17LB mRNA (PMID 39922521)
- [Sodium Lactate results in increased abundance of Lactic Acid] which results in increased expression of USP43 mRNA (PMID 39922521)
- [Sodium Lactate results in increased abundance of Lactic Acid] which results in increased expression of VMA21 mRNA (PMID 39922521)
- [Sodium Lactate results in increased abundance of Lactic Acid] which results in increased expression of VMN2R3 mRNA (PMID 39922521)

Effects on cell and tissue processes:
- [Sodium Lactate results in increased abundance of Lactic Acid] which affects histone modification, in Podocytes, Cell Line, Transformed (PMID 39922521)
- [[Sodium Lactate results in increased abundance of Lactic Acid] which affects histone modification] which results in increased peptidyl-lysine modification, in Podocytes, Cell Line, Transformed (PMID 39922521)
